Kinetic measurements of one enzymatic reaction
Homo sapiens: mannosyl-oligosaccharide 1,2-alpha-mannosidase (EC 3.2.1.113).
  - forward direction; rate law Michaelis-Menten; recombinant; pH 6.5, 37 °C; concentration(Ca2+) 0.001 M, concentration(Man9GlcNAc) 5e-05 to 0.0005 M, Km(Man9GlcNAc) 0.0004 M
Homo sapiens: mannosyl-oligosaccharide 1,2-alpha-mannosidase (EC 3.2.1.113), MAN1B1 (Q9UKM7). Source: Cloning and expression of a specific human alpha 1,2-mannosidase that trims Man9GlcNAc2 to Man8GlcNAc2 isomer B during N-glycan biosynthesis (PMID 10521544).
  - forward direction; inhibited by Deoxymannojirimycin; cofactor Ca2+
  - forward direction; inhibited by Kifunensine; cofactor Ca2+
  values for wildtype catalytic domain fused to secretion signal, pH 6.5, 37.0 °C: Km(Man9GlcNAc) 0.0004 M

Reaction: H2O + Man9GlcNAc <-> D-Mannose + Man8GlcNAc (SABIO-RK)
MetaNetX Reaction: MNXR172196